Subunit: GALE
Organism: Homo sapiens

Complexes listed under this subunit:
- GALE x2 [PDB; PDB:1i3l, PDB:1i3m, PDB:1ek6, PDB:1hzj, PDB:1i3n, PDB:1i3k]